Candidate Homo sapiens genes, from OCR of the figure and alias matching: PRKCD, SRC, SLC2A4RG, PRKD3, RAC3, RHOG, ARHGEF26, PRKCH, PRKCI, PRKCE, PRKCG, RAC1, RAC2, PRKCQ, PRKCZ, RASA1, PRKCB, PRKCA

Caption: Model of RhoG function in invadopodia. Phorbol esters, including PDBu and PMA, stimulate PKC, which induces the formation of invadopodia in a Src-dependent fashion. Assembly of invadopodia requires Rac1 activity. In contrast, RhoG activity needs to be downregulated for invadopodia to form. During disassembly, SGEF is recruited to invadopodia, where it activates RhoG, which promotes the phosphorylation of paxillin.
Paper: A RhoG-mediated signaling pathway that modulates invadopodia dynamics in breast cancer cells. Silvia M. Goicoechea, et al. J Cell Sci. 2017 Mar 15;130(6):1064-1077. PMC5358339, F8
Pathway figure: RhoG function in invadopodia
